Long-Chain-Fatty-Acids (cpd27424) in ModelSEED biochemistry

formula C13H24O2R, charge -1; SMILES *CCCCCCCCCCCCC(=O)[O-]

Synonyms: a long-chain 2,3,4-saturated fatty acid

MetaCyc Long-Chain-234-Saturated-Fatty-Acids, Long-Chain-Fatty-Acids

Formed in:
- 2 NADPH + Acetyl-CoA + 2 H+ + Malonyl-CoA <=> 2 NADP + 2 CoA + CO2 + Long-Chain-Fatty-Acids (rxn19693, EC 2.3.1.85)
- H2O + Long-Chain-Acyl-Ethyl-Esters <=> H+ + Ethanol + Long-Chain-Fatty-Acids (rxn19695, EC 3.1.1.67)
- H2O + All-trans-Retinyl-Esters <=> H+ + Retinol + Long-Chain-Fatty-Acids (rxn23012, EC 3.1.1.1)
- H2O + Dietary-retinyl-esters <=> H+ + Retinol + Long-Chain-Fatty-Acids (rxn23016, EC 3.1.1.3)
- Long-Chain-Fatty-Acids [outside] <=> Long-Chain-Fatty-Acids [inside] (rxn28605)
- H2O + CPD-198 <=> L-Glutamate + Long-Chain-Fatty-Acids (rxn40747, EC 3.5.1.55)
- H2O + NAD + Long-Chain-Aldehydes <=> NADH + 2 H+ + Long-Chain-Fatty-Acids (rxn40801, EC 1.2.1.48)
- H2O + O-Long-Chain-Acyl-L-Carnitines <=> H+ + Carnitine + Long-Chain-Fatty-Acids (rxn41980, EC 3.1.1.28)
- H2O + CPD-571 <=> Aminoethanol + Long-Chain-Fatty-Acids (rxn42216, EC 3.5.1.60)
- H2O + 2 NAD + Long-chain-alcohols <=> 2 NADH + 3 H+ + Long-Chain-Fatty-Acids (rxn44760, EC 1.1.1.192)
- H2O + Long-Chain-Acyl-ACPs <=> H+ + ACP + Long-Chain-Fatty-Acids (rxn45865)
- O2 + FMNH2 + Long-Chain-Aldehydes <=> H2O + FMN + H+ + hn + Long-Chain-Fatty-Acids (rxn46291, EC 1.14.14.3)
- CPD-415 + Long-chain-alcohols <=> H+ + 1-alkyl-glycerone 3-phosphate + Long-Chain-Fatty-Acids (rxn47814, EC 2.5.1.26)
- H2O + Wax-Esters <=> H+ + Long-Chain-Fatty-Acids + Long-chain-alcohols (rxn48090, EC 3.1.1.50)
- H2O + Long-Chain-Acyl-CoAs <=> CoA + H+ + Long-Chain-Fatty-Acids (rxn48463)
Consumed in:
- ATP + ACP + Long-Chain-Fatty-Acids <=> PPi + AMP + Long-Chain-Acyl-ACPs (rxn19053, EC 6.2.1.20)
- H2O2 + H+ + Long-Chain-Fatty-Acids <=> 2 H2O + CO2 + Terminal-Olefins (rxn23497)
- ATP + CoA + Long-Chain-Fatty-Acids <=> PPi + AMP + H+ + Fatty-Acyl-CoA (rxn24510, EC 6.2.1.3)
- O2 + Reduced flavin + Long-Chain-Fatty-Acids <=> H2O + Flavin + OMEGA-HYDROXY-FATTY-ACID (rxn42360)
- ATP + CoA + Long-Chain-Fatty-Acids <=> PPi + AMP + Long-Chain-Acyl-CoAs (rxn43010)
- ATP + L-Cysteine-Desulfurases + Long-Chain-Fatty-Acids <=> PPi + AMP + LuxE-long-chain-fatty-acyl-L-cysteine (rxn43444, EC 6.2.1.19)
- H+ + hn + Long-Chain-Fatty-Acids <=> CO2 + Long-Chain-Alkanes (rxn45244)
- ATP + ACP + Long-Chain-Fatty-Acids <=> PPi + AMP (rxn46514, EC 6.2.1.49)
- ATP + H+ + Long-Chain-Fatty-Acids <=> PPi + Long-chain-fatty-acyl-AMPs (rxn48076)
- ATP + CoA + Long-Chain-Fatty-Acids <=> PPi + AMP + Saturated-Fatty-Acyl-CoA (rxn58830)